Ortholog: small Cajal body-specific RNA 24
KEGG ortholog K27160
Symbol: SCARNA24, SCARNA23

Genes in model organisms:
- Homo sapiens (human): 124904115, 124904809, SCARNA23
- Mus musculus (house mouse): Gm23557
- Rattus norvegicus (rat): 120099463
